Pathway figure: Shows a zoom-in into the phenylalanine metabolism through PAH and PAL enzymes, exhibiting the main metabolic enzymes involved in this pathway
Paper: Metabolomic profiling reveals altered phenylalanine metabolism in Parkinson’s disease in an Egyptian cohort. Nourhan Shebl, et al. Front Mol Biosci. 2024;11(NA). PMC10955577, F6
Possible Homo sapiens genes, matched automatically to the figure's text: PAH

Caption: Shows a zoom-in into the phenylalanine metabolism through PAH and PAL enzymes, exhibiting the main metabolic enzymes involved in this pathway. It also illustrates how AAAD is involved not only phenylalanine and L-Dopa metabolism, but also in tryptophan metabolism and serotonin synthesis
